A compound

## Properties
* Formula: C11H16N2O7S2
* Exact mass: 352.0399
* Mol weight: 352.39

## Reactions
* Acetyl-CoA + this compound <=> CoA + Epithienamycin F (R10746, EC 2.3.1.-)
* OA-6129 C + H2O <=> this compound + Pantothenate (R10752, EC 3.5.1.-)

## Pathways
* Carbapenem biosynthesis (map00332)
* Biosynthesis of secondary metabolites (map01110)

The compound described above: Deacetylepithienamycin F
KEGG compound C20816
Also called: Deacetyl MM 17880; NA 26975

## Cross-references
* PubChem: 254741282
* ChEBI: 138872
